# Hydroxymethylpyrimidine/phosphomethylpyrimidine kinase THI20 (THI20, YOL055C, UniProt Q08224); also called Hydroxymethylpyrimidine kinase, HMP kinase, Hydroxymethylpyrimidine phosphate kinase, HMP-P kinase, HMP-phosphate kinase, HMPP kinase

Organism: Saccharomyces cerevisiae S288C
EC: 2.7.1.49, 2.7.4.7, 3.5.99.2
General function: Involved in phosphomethylpyrimidine kinase activity
Specific function: Catalyzes the phosphorylation of hydroxymethylpyrimidine phosphate (HMP-P) to HMP-PP, and also probaby that of HMP to HMP- P

## Pathways
Vitamin B1/Thiamine metabolism (PW002486); Thiamine metabolism (ec00730)

## Reactions
Adenosine triphosphate + 4-amino-5-hydroxymethyl-2-methylpyrimidine => 4-amino-2-methyl-5-phosphomethylpyrimidine + ADP
Adenosine triphosphate + 4-amino-2-methyl-5-phosphomethylpyrimidine => ADP + 4-amino-2-methyl-5-diphosphomethylpyrimidine
pyrithiamine + water + oxidized electron acceptor => 4-amino-5-hydroxymethyl-2-methylpyrimidine + 2-(2-methylpyridin-3-yl)ethanol + reduced electron acceptor
oxythiamine + water => 5-(2-Hydroxyethyl)-4-methylthiazole + hydron + 5-(hydroxymethyl)-2-methyl-4(1H)-pyrimidinone
Adenosine triphosphate + 4-amino-5-hydroxymethyl-2-methylpyrimidine => 4-amino-2-methyl-5-phosphomethylpyrimidine + hydron + ADP
4-amino-2-methyl-5-phosphomethylpyrimidine + Adenosine triphosphate => 4-amino-2-methyl-5-diphosphomethylpyrimidine + ADP

## Metabolites
Adenosine triphosphate; 4-amino-2-methyl-5-diphosphomethylpyrimidine; 4-amino-5-hydroxymethyl-2-methylpyrimidine; 4-amino-2-methyl-5-phosphomethylpyrimidine; Thiamine; 5-(2-Hydroxyethyl)-4-methylthiazole; Toxopyrimidine; hydron; water; ADP; pyrithiamine; 2-(2-methylpyridin-3-yl)ethanol; 5-(hydroxymethyl)-2-methyl-4(1H)-pyrimidinone

## Gene Ontology
Function: catalytic activity; transferase activity; transferase activity, transferring phosphorus-containing groups; kinase activity; phosphomethylpyrimidine kinase activity
Process: metabolic process; cellular metabolic process; cellular aromatic compound metabolic process; thiamin and derivative metabolic process; thiamin metabolic process; thiamin biosynthetic process

## References
PMID 14562106, PMID 17322287, PMID 8789261, PMID 9169874, PMID 10383756, PMID 15967475